Pathway: peptidoglycan recycling
Organism: Burkholderia pseudomallei (strain 1710b)

Class: Cell wall biogenesis

Member: Anhydro-N-acetylmuramic acid kinase, gene anmK (BURPS1710b_3415), UniProt Q3JNR7, EC 2.7.1.170
  1,6-anhydro-N-acetyl-beta-muramate + ATP + H2O = N-acetyl-D-muramate 6-phosphate + ADP + H(+) [RHEA:24952]
  Evidence for the pathway: by sequence model
